Organism: Brucella melitensis biotype 1 (strain ATCC 23456 / CCUG 17765 / NCTC 10094 / 16M)

Sub-pathway: coproporphyrinogen-III from 5-aminolevulinate
Step 2 of 4: Porphobilinogen deaminase, gene hemC (BMEI0176), UniProt Q8YJB0, EC 2.5.1.61
  4 porphobilinogen + H2O = hydroxymethylbilane + 4 NH4(+) [RHEA:13185]
  Cofactors: dipyrromethane
  Evidence for the pathway: by sequence model
Step 4 of 4: Uroporphyrinogen decarboxylase, gene hemE (BMEI0001), UniProt Q8YJT1, EC 4.1.1.37
  uroporphyrinogen III + 4 H(+) = coproporphyrinogen III + 4 CO2 [RHEA:19865]
  Location: Cytoplasm
  Function: Catalyzes the decarboxylation of four acetate groups of uroporphyrinogen-III to yield coproporphyrinogen-III.
  Evidence for the pathway: by sequence model

Sub-pathway: protoporphyrinogen-IX from coproporphyrinogen-III (O2 route)
Step 1 of 1: Oxygen-dependent coproporphyrinogen-III oxidase, gene hemF (BMEI0467), UniProt P63850, EC 1.3.3.3
  coproporphyrinogen III + O2 + 2 H(+) = protoporphyrinogen IX + 2 CO2 + 2 H2O [RHEA:18257]
  Cofactors: a divalent metal cation
  Location: Cytoplasm
  Evidence for the pathway: by sequence model

Pathway: protoporphyrin-IX biosynthesis (porphyrin-containing compound metabolism) in Brucella melitensis biotype 1 (strain ATCC 23456 / CCUG 17765 / NCTC 10094 / 16M).
